Automatic matches of the figure's words to Homo sapiens gene names (unchecked): CDK6, CDK4, CCND1, CCND2, CCND3

Caption: a. The p53 and RB pathways regulate G1 cell cycle checkpoints. Mitogenic signaling activates the cyclin D-dependent kinases CKD4 or CKD6, coupled with cyclin D family members (CCND1/2/3). This complex phosphorylates pRB, releasing E2F and promoting transcription of genes responsible for G1/S cell cycle progression. Gene amplifications of CDK4, CDK6, or any of the three Cyclin D family members are found in pHGG, with greater frequency in DIPG. The tumor suppressor locus CDKN2A encodes two different proteins through translation of two different reading frames, p16INK4A and p19ARF. P16INK4A inhibits the activity of the cyclin D-dependent kinases CKD4 and CKD6. Oncogenic signals, DNA damage, or induction of P19ARF induce p53, leading to cell cycle arrest, apoptosis or senescence. Homozygous deletions of CDKN2A occur almost exclusively in NBS-HGGs; whereas TP53 mutations are common in both pNBS-HGG and DIPG.b. Mutations in the RTK/RAS/PI3K pathway transduce unregulated signals for cell proliferation, growth and survival. RTK signaling begins when growth factor ligand binding leads to receptor dimerization. In pediatric HGG, PDGFRα is the RTK most frequently targeted by amplification and/or mutation. Upon dimerization, RTKs trans-phosphorylate one another at tyrosine residues in their cytosolic tails. p85, the regulatory subunit of PI3K, can then either directly bind to these phosphor-tyrosine residues or connect to RTKs through adaptor molecules and Ras. PI3K is comprised of catalytic (p110) and regulatory (p85) subunits, both of which are targeted by mutation, usually in a mutually exclusive pattern, in pHGG.
Paper: The genetic signatures of pediatric high-grade glioma: no longer a one-act play. Alexander K. Diaz, et al. Semin Radiat Oncol. ;24(4):240-247. PMC4170681, F1
Pathway figure: The genetic signatures of pediatric high-grade glioma: no longer a one-act play.
